A compound

[Properties]
Formula: C13H18Cl2N2O2
Exact mass: 304.0745
Mol weight: 305.2002

The compound described above: Merphalan
KEGG compound C19256
Also called: Sarcolysin

[Cross-references]
CAS: 531-76-0
PubChem: 124489928
ChEBI: 82339
